microRNA: mmu-miR-3097-3p
Species: Mus musculus
Database: miRTarBase
Content: experimentally tested microRNA to target interactions; genes are those of the organism named

Weak evidence from HITS-CLIP, PMID 21258322 (80):
Als2cl, Ankfy1, Aoc2, Bbip1, Bcas2, Bloc1s3, Bri3bp, Brip1, Ccdc127, Celf5, Cflar, Churc1, Clptm1, Comt, Dcaf10, Denr, Dph5, Endov, Exosc2, Foxf2, Ghdc, Glod4, Gucy2c, Hemk2, Ifnar1,
Irak1, Irf9, Itpk1, Klhl7, Lcmt2, Lifr, Loxl2, Magt1, Mettl25b, Mlxip, Mpv17, Mrpl9, Mtfmt, Naip2, Ncbp3, Nip7, Nkiras1, Nol9, Nphs1, Nup133, Ociad2, Phkg1, Polr3k, Ppm1k, Prorsd1,
Prpf18, Prr11, Prr5l, Ptcra, Rabggta, Rmi2, Sap18, Scaf11, Slc11a1, Slc17a5, Slc7a14, Sp110, Spc24, Stxbp2, Synrg, Tapbpl, Tbc1d24, Tedc2, Thap12, Tmem69, Trim43b, Ttc9c, Ttf1, Wars2, Washc4,
Wdr89, Zc3h12a, Zfp12, Zfp949, Zyg11b

Weak evidence from HITS-CLIP, PMID 23142080 (5):
- Appbp2 (amyloid beta precursor protein binding protein 2)
- C3ar1 (complement component 3a receptor 1)
- Prkacb (protein kinase, cAMP dependent, catalytic, beta)
- Tcf4 (transcription factor 4)
- Zfp606 (zinc finger protein 606)

Weak evidence from HITS-CLIP, PMID 25083871 (7):
- A830018L16Rik (RIKEN cDNA A830018L16 gene)
- Cfap141 (cilia and flagella associated protein 141)
- Cyp2e1 (cytochrome P450, family 2, subfamily e, polypeptide 1)
- Ehbp1l1 (EH domain binding protein 1-like 1)
- Ogdh (oxoglutarate (alpha-ketoglutarate) dehydrogenase (lipoamide))
- Qpct (glutaminyl-peptide cyclotransferase (glutaminyl cyclase))
- Zfp935 (zinc finger protein 935)
